Defective MUTYH substrate binding

Organism: Homo sapiens
Source: Reactome R-HSA-9608287

For a subset of MUTYH disease variants underlying MUTYH-associated polyposis (MAP), also known as familial adenomatous polyposis 2 (FAP2), it was shown that, in addition to impaired catalytic activity, they also exhibit reduced binding to their substrate, adenine mispaired with 8-oxoguanine (OGUA:Ade, also known as 8-oxoG:A). MUTYH alpha-3 isoform (MUTYH-3) mutants with demonstrated deficient binding to OGUA:Ade include missense variants MUTYH-3 Y165C, MUTYH-3 R227W, MUTYH-3 R231L, MUTYH-3 R231H, MUTYH-3 V232F, MUTYH-3 R260Q, MUTYH-3 P281L and MUTYH-3 G382D, nonsense variants MUTYH-3 Y90*, MUTYH-3 Q377*, MUTYH-3 E466*, and frameshift variant MUTYH-3 A368fs26* (commonly known as MUTYH 1103delC) (Chmiel et al. 2003, Parker et al. 2005, Ali et al. 2008, Molatore et al. 2010, D'Agostino et al. 2010).
References, PMID: 15987719, 12628248, 19953527, 18534194, 20418187

Parent pathway: Defective Base Excision Repair Associated with MUTYH

Steps:

Step 1: Defective MUTYH mutants do not bind adenine mispaired with 8-oxoguanine
Failed reaction: it does not take place, and no products form. Normal inputs: MUTYH binding LOF mutants + (8oxoG:Ade)-dsDNA
Location: nucleoplasm
MUTYH alpha-3 isoform (MUTYH-3) mutants MUTYH-3 Y165C and MUTYH-3 G382D show reduced binding to adenine mispaired with 8-oxoguanine (OGUA:Ade, also known as 8-oxoG:A) (Chmiel et al. 2003, Parker et al. 2005, Ali et al. 2008, Molatore et al. 2010, D'Agostino et al. 2010). MUTYH-3 Y165C and MUTYH-3 G382D are the two most common MUTYH mutations in patients of European origin affected by MUTYH-associated polyposis (MAP), also known as familial adenomatous polyposis 2 (FAP2) (Sieber et al. 2003, Sampson et al. 2003).
MUTYH mutant MUTYH-3 R227W is unable to bind the OGUA:Ade substrate, while the MUTYH-3 V232F mutant shows severely reduced binding. Mutation R231L lies in the same region and MUTYH-3 R231L mutants also show impaired binding to OGUA:Ade. MUTYH-3 R231H mutant, defective in DNA binding, was reported in both adenomatous polyposis (Ali et al. 2008) and lung squamous cell carcinoma.
Mutants MUTYH-3 R260Q and MUTYH-3 P281L show impaired DNA binding, with MUTYH-3 P281L being more severely affected (Ali et al. 2008). In addition to adenomatous polyposis, MUTYH-3 R260Q was reported in stomach cancer and primary sclerosing cholangitis, a risk factor for development of cholangiocarcinoma (Forsbring et al. 2009).
Frameshift mutations in MUTYH, which result in MUTYH protein truncation, also occur in MAP patients. The nonsense mutants MUTYH-3 Y90*, MUTYH-3 Q377* and MUTYH-3 E466*, and frameshift MUTYH-3 A368fs26* (commonly known as MUTYH 1103delC) are not able to bind target DNA (Ali et al. 2008).
Where:
  MUTYH binding LOF mutants = any of MUTYH-3 Y165C, MUTYH-3 G382D, MUTYH-3 R227W, MUTYH-3 V232F, MUTYH-3 R231L, MUTYH-3 R231H, MUTYH-3 R260Q, MUTYH-3 P281L, MUTYH-3 A368fs*26, MUTYH-3 E466*, MUTYH-3 Q377*, MUTYH-3 Y90*
  MUTYH-3 A368fs*26: with Replacement of residues 368 to 535 by ALGPKFCWCRGPTQVCWQDCGSSRP
References, PMID: 15987719, 12853198, 12606733, 19443904, 12628248, 19953527, 18534194, 20418187

Members (1): MUTYH